Drug metabolism - cytochrome P450 (SABIO-RK pathway)
Class: Xenobiotics Biodegradation and Metabolism

1. H+ + NADPH + O2 + Cyclophosphamide <-> H2O + NADP+ + 4-Hydroxycyclophosphamide
   unspecific monooxygenase (EC 1.14.14.1): Canis familiaris CYP2B11 (P24460); Homo sapiens CYP2B6 (P20813)
2. H+ + NADPH + O2 + Carbamazepine <-> H2O + NADP+ + Carbamazepine-10,11-epoxide
   quinine 3-monooxygenase (EC 1.14.14.55): Homo sapiens CYP3A4 (P08684)
3. UDPglucuronate + Morphine <-> UDP + Morphine-3-glucuronide
   glucuronosyltransferase (EC 2.4.1.17): Canis familiaris UGT2B31 (Q6K1J1); Homo sapiens UGT2B7 (P16662)
4. UDPglucuronate + Morphine <-> UDP + Morphine-6-glucuronide
   glucuronosyltransferase (EC 2.4.1.17): Homo sapiens UGT2B7 (P16662)